Organism: Escherichia fergusonii (strain ATCC 35469 / DSM 13698 / CCUG 18766 / IAM 14443 / JCM 21226 / LMG 7866 / NBRC 102419 / NCTC 12128 / CDC 0568-73)

Regulator: HTH-type transcriptional repressor PurR, gene purR (EFER_1386), UniProt B7LQA9
  Function: Is the main repressor of the genes involved in the de novo synthesis of purine nucleotides, regulating purB, purC, purEK, purF, purHD, purL, purMN and guaBA expression. PurR is allosterically activated to bind its cognate DNA by binding the purine corepressors, hypoxanthine or guanine, thereby effecting transcription repression.

Pathway: purine nucleotide biosynthesis (purine metabolism) in Escherichia fergusonii (strain ATCC 35469 / DSM 13698 / CCUG 18766 / IAM 14443 / JCM 21226 / LMG 7866 / NBRC 102419 / NCTC 12128 / CDC 0568-73).
